MNXR111804: N-acetylisoniazid amidohydrolase

Reaction: H(+) + isonicotinate + acetohydrazide = N'-acetylisoniazid + H2O
Mass and charge balanced.
EC numbers: 3.1.1.1 (carboxylesterase); 3.5.1.-

The same reaction in each source database:
- KEGG R08249 (N-acetylisoniazid amidohydrolase): N-Acetylisoniazid + H2O <=> Acetylhydrazine + Isonicotinic acid
- ModelSEED rxn11777 (R08249): H2O + N-Acetylisoniazid = H+ + Isonicotinic acid + Acetylhydrazine
